Tuba4a: innate immunity interactions
Curated in InnateDB. Organism: Mus musculus.

- Phosphorylation of Tuba4a by Syk (phosphorylation; Syk as enzyme, Tuba4a as enzyme target). in-gel kinase assay, B cell, B-cell lymphoma cell, PMID 8617742
- Syk physically interacts with Tuba4a (physical interaction). coimmunoprecipitation, B cell, B-cell lymphoma cell, PMID 8617742